One subsystem of iCN718, a genome-scale metabolic model of Acinetobacter baumannii AYE: 12 reactions and 10 genes.

1. L-Serine hydro-lyase, EC 4.3.1.17
   L-Serine => 2-Aminoacrylate + H2O  (cytosol)
   Genes: ABAYE_RS11985

2. L-Cystine Lysteine-lyase (deaminating), EC 4.4.1.8, 4.4.1.1
   L Cystine C6H12N2O4S2 + H2O => Ammonium + Pyruvate + Thiocysteine  (cytosol)
   Genes: ABAYE_RS02540

3. D-cysteine desulfhydrase, EC 4.4.1.15
   D-Cysteine + H2O <=> Hydrogen sulfide + Ammonium + Pyruvate  (cytosol)
   Genes: ABAYE_RS15140

4. Cysteine synthase, EC 2.5.1.47, 2.5.1.65
   O-Acetyl-L-serine + Hydrogen sulfide => Acetate + L-Cysteine + H+  (cytosol)
   Genes: ABAYE_RS15880 or ABAYE_RS18340

5. ASPA1
   L-Cysteate + 2-Oxoglutarate <=> Acetate + L-Glutamate  (cytosol)
   Genes: ABAYE_RS05270

6. Cysteine transaminase, EC 2.6.1.3, 2.6.1.1
   L-Glutamate + Mercaptopyruvate => 2-Oxoglutarate + L-Cysteine  (cytosol)
   Genes: ABAYE_RS05270

7. ASPA2
   3-Sulfino-L-alanine + 2-Oxoglutarate => 3-Sulfinopyruvate + L-Glutamate  (cytosol)
   Genes: ABAYE_RS05270

8. Cysteinyl-tRNA synthetase, EC 6.1.1.16, 6.1.1.15
   ATP C10H12N5O13P3 + L-Cysteine + TRNA(Cys) => AMP C10H12N5O7P + L-Cysteinyl-tRNA(Cys) + Diphosphate  (cytosol)
   Genes: ABAYE_RS12525

9. Cysteine Desulfhydrase, EC 4.4.1.28, 4.4.1.8, 4.4.1.1
   L-Cysteine + H2O => Hydrogen sulfide + Ammonium + Pyruvate  (cytosol)
   Genes: ABAYE_RS02540

10. Serine O-acetyltransferase, EC 2.3.1.30
   Acetyl-CoA + L-Serine <=> O-Acetyl-L-serine + CoA  (cytosol)
   Genes: ABAYE_RS11130 or ABAYE_RS11390

11. O-acetyl-L-serine sulfhydrylase, EC 2.5.1.47
   O-Acetyl-L-serine + Thiosulfate => Acetate + S-Sulfo-L-cysteine  (cytosol)
   Genes: ABAYE_RS15880 or ABAYE_RS18340

12. Cysteine synthase  Thiosulfate, EC 4.2.99.8, 2.5.1.49, 2.5.1.47
   O-Acetyl-L-serine + Reduced thioredoxin + Thiosulfate => Acetate + L-Cysteine + H+ + Sulfite + Oxidized thioredoxin  (cytosol)
   Genes: ABAYE_RS15880 or ABAYE_RS18340 or ABAYE_RS01840

Subsystem: Cysteine metabolism